Drug group: Escitalopram
KEGG drug group DG00947

[Class]
- Neuropsychiatric agent
- DG01659 Selective serotonin reuptake inhibitor (SSRI)
- Metabolizing enzyme substrate
- DG01639 CYP2C19 substrate
- DG01644 CYP2D6 substrate
- DG01633 CYP3A/CYP3A4 substrate
- DG02913 CYP3A4 substrate
- DG02953 AOX1 substrate
- DG02917 MAO substrate
- Metabolizing enzyme inhibitor
- DG01645 CYP2D6 inhibitor

[Members]
- Escitalopram (INN)  Escitalopram oxalate (JAN/USP) <JP/US>
